Relations of Homo sapiens IL15RA in Comparative Toxicogenomics Database, through Pathway Commons
This database curates links between chemicals and genes. Its gene-to-gene pairs are inferred by rule, often only because both genes are linked to the same chemical, so the cited papers may not show a direct effect.

IL15RA has its expression controlled by EGF [PMID 24758408].
IL15RA is affected by 17beta-estradiol [PMID 18692832, 24758408, 31614463]; Arsenic [PMID 25304211]; CGP 52608 [PMID 28238834]; N(alpha)-methyl-L-tryptophan [PMID 31054353]; S-(1,2-dichlorovinyl)-L-cysteine [PMID 33725128, 35811015]; benzo[a]pyrene [PMID 27901495]; butanal [PMID 26079696]; cadmium atom [PMID 35301059]; cyclosporin A [PMID 20106945, 23958496]; doxorubicin [PMID 29803840]; lipopolysaccharide [PMID 26582142, 35811015]; methotrexate [PMID 17400583, 24449571]; methyl methanesulfonate [PMID 23649840]; nickel atom [PMID 24768652, 25583101]; paracetamol [PMID 21420995, 29067470, 33387578]; perfluorononanoic acid [PMID 32588087]; permethrin [PMID 37047231]; progesterone [PMID 18692832].
IL15RA is in a complex with RORA.